1-18:3-2-18:2-phosphatidylcholine (cpd25040) in ModelSEED biochemistry

formula C44H78NO8P, charge 0, mass 779.0; SMILES CC/C=C\C/C=C\C/C=C\CCCCCCCC(=O)OC[C@H](COP(=O)([O-])OCC[N+](C)(C)C)OC(=O)CCCCCCC/C=C\C/C=C\CCCCC; InChIKey QFDYIDGUKXRPKH-VSLGLSMXSA-N

Synonyms: 1-alpha-linolenoyl-2-linoleoyl-phosphatidylcholine; 18:3-18:2-PC; phosphatidylcholine (1-18:3-2-18:2)

MetaCyc CPD-8090

Formed in:
- H2O [inside] + ATP [inside] + 1-18:3-2-18:2-phosphatidylcholine [inside] => ADP [inside] + Phosphate [inside] + H+ [inside] + 1-18:3-2-18:2-phosphatidylcholine [outside] (rxn18217, EC 3.6.3.1)
- 1,2-(9Z,12Z-octadecadienoyl)-sn-glycero-3-phosphocholine <=> 2 H+ + 1-18:3-2-18:2-phosphatidylcholine (rxn22849, EC 1.14.99.-)
- 1-18:3-2-18:1-phosphatidylcholine <=> 2 H+ + 1-18:3-2-18:2-phosphatidylcholine (rxn22853, EC 1.14.99.-)
- O2 + 2 H+ + 1-18:3-2-18:1-phosphatidylcholine + 2 FERROCYTOCHROME-B5 <=> 2 H2O + 1-18:3-2-18:2-phosphatidylcholine + 2 FERRICYTOCHROME-B5 (rxn43147)
- O2 + 2 H+ + 1,2-(9Z,12Z-octadecadienoyl)-sn-glycero-3-phosphocholine + 2 FERROCYTOCHROME-B5 <=> 2 H2O + 1-18:3-2-18:2-phosphatidylcholine + 2 FERRICYTOCHROME-B5 (rxn45400)
Consumed in:
- 1-18:3-2-18:2-phosphatidylcholine <=> 2 H+ + 1,2-(9Z,12Z,15Z-octadecatrienoyl)-sn-glycero-3-phosphocholine (rxn22844, EC 1.14.99.-)
- O2 + 2 H+ + 1-18:3-2-18:2-phosphatidylcholine + 2 FERROCYTOCHROME-B5 <=> 2 H2O + 1,2-(9Z,12Z,15Z-octadecatrienoyl)-sn-glycero-3-phosphocholine + 2 FERRICYTOCHROME-B5 (rxn47818)